Curated chemical-gene interactions, Comparative Toxicogenomics Database
Organism: Mus musculus

The compound results in decreased expression of mRNA:
- Cyp11a1, Hsd3b (PMID 35259346)

The compound results in decreased expression of protein:
- Cyp11a1, Hsd3b (PMID 35259346)

Interactions in context:
- the compound inhibits the reaction [FSHB protein results in increased expression of AR mRNA] (PMID 18467523)
- the compound inhibits the reaction [[monobutyryl cyclic AMP co-treated with 8-Bromo Cyclic Adenosine Monophosphate] results in increased expression of AR mRNA] (PMID 18467523)
- [the compound co-treated with icariin] results in increased phosphorylation of CREB1 protein (PMID 35259346)
- [icariin co-treated with the compound] results in decreased expression of CYP11A1 protein (PMID 35259346)
- the compound inhibits the reaction [FSHB protein results in increased expression of CYP51 mRNA] (PMID 18467523)
- the compound inhibits the reaction [FSHB protein results in increased expression of CYP51 protein] (PMID 18467523)
- the compound inhibits the reaction [[monobutyryl cyclic AMP co-treated with 8-Bromo Cyclic Adenosine Monophosphate] results in increased expression of CYP51 mRNA] (PMID 18467523)
- the compound inhibits the reaction [[monobutyryl cyclic AMP co-treated with 8-Bromo Cyclic Adenosine Monophosphate] results in increased expression of CYP51 protein] (PMID 18467523)
- EGF protein inhibits the reaction [the compound inhibits the reaction [[monobutyryl cyclic AMP co-treated with 8-Bromo Cyclic Adenosine Monophosphate] results in increased phosphorylation of and results in increased activity of MAPK1 protein]] (PMID 18467523)
- EGF protein inhibits the reaction [the compound inhibits the reaction [[monobutyryl cyclic AMP co-treated with 8-Bromo Cyclic Adenosine Monophosphate] results in increased phosphorylation of and results in increased activity of MAPK3 protein]] (PMID 18467523)
- the compound inhibits the reaction [FSHB protein results in increased phosphorylation of and results in increased activity of MAPK1 protein] (PMID 18467523)
- the compound inhibits the reaction [FSHB protein results in increased phosphorylation of and results in increased activity of MAPK3 protein] (PMID 18467523)
- [icariin co-treated with the compound] results in decreased expression of HSD3B protein (PMID 35259346)
- the compound inhibits the reaction [[monobutyryl cyclic AMP co-treated with 8-Bromo Cyclic Adenosine Monophosphate] results in increased phosphorylation of and results in increased activity of MAPK1 protein] (PMID 18467523)
- the compound inhibits the reaction [[monobutyryl cyclic AMP co-treated with 8-Bromo Cyclic Adenosine Monophosphate] results in increased phosphorylation of and results in increased activity of MAPK3 protein] (PMID 18467523)
- the compound inhibits the reaction [TNFSF11 protein promotes the reaction [SREBF2 protein binds to NFATC1 promoter]] (PMID 30394316)

Effects on cell and tissue processes:
- the compound inhibits the reaction [TNFSF11 protein results in increased osteoclast differentiation], in Bone Marrow, Monocytes, Cells, Cultured (PMID 30394316)
- [the compound inhibits the reaction [TNFSF11 protein results in increased osteoclast differentiation]] which results in decreased cleavage of SREBF2 protein, in Bone Marrow, Monocytes, Cells, Cultured (PMID 30394316)
- [the compound inhibits the reaction [TNFSF11 protein results in increased osteoclast differentiation]] which results in decreased expression of NFATC1 protein, in Bone Marrow, Monocytes, Cells, Cultured (PMID 30394316)
- SREBF2 protein inhibits the reaction [the compound inhibits the reaction [TNFSF11 protein results in increased osteoclast differentiation]], in Bone Marrow, Monocytes, Cells, Cultured (PMID 30394316)
- SREBF2 protein inhibits the reaction [[the compound inhibits the reaction [TNFSF11 protein results in increased osteoclast differentiation]] which results in decreased cleavage of SREBF2 protein], in Bone Marrow, Monocytes, Cells, Cultured (PMID 30394316)
- SREBF2 protein inhibits the reaction [[the compound inhibits the reaction [TNFSF11 protein results in increased osteoclast differentiation]] which results in decreased expression of NFATC1 protein], in Bone Marrow, Monocytes, Cells, Cultured (PMID 30394316)
- the compound affects testosterone secretion, in Leydig Cells, Cells, Cultured (PMID 35259346)
- [the compound affects testosterone secretion] which results in decreased secretion of Testosterone, in Leydig Cells, Cells, Cultured (PMID 35259346)

Compound: naphthol AS-E phosphate (MeSH C495860)
